Organism: Methanocaldococcus jannaschii (strain ATCC 43067 / DSM 2661 / JAL-1 / JCM 10045 / NBRC 100440) (Methanococcus jannaschii)

Member: Pyridoxal 5'-phosphate synthase subunit PdxS, gene pdxS (MJ0677), UniProt Q58090, EC 4.3.3.6
  aldehydo-D-ribose 5-phosphate + D-glyceraldehyde 3-phosphate + L-glutamine = pyridoxal 5'-phosphate + L-glutamate + phosphate + 3 H2O + H(+) [RHEA:31507]
  Evidence for the pathway: by sequence model
Member: Pyridoxal 5'-phosphate synthase subunit PdxT, gene pdxT (MJ1661), UniProt Q59055, EC 4.3.3.6, 3.5.1.2
  aldehydo-D-ribose 5-phosphate + D-glyceraldehyde 3-phosphate + L-glutamine = pyridoxal 5'-phosphate + L-glutamate + phosphate + 3 H2O + H(+) [RHEA:31507]
  L-glutamine + H2O = L-glutamate + NH4(+) [RHEA:15889]
  Function: Catalyzes the hydrolysis of glutamine to glutamate and ammonia as part of the biosynthesis of pyridoxal 5'-phosphate. The resulting ammonia molecule is channeled to the active site of PdxS.
  Evidence for the pathway: by sequence model

Pathway: pyridoxal 5'-phosphate biosynthesis (cofactor biosynthesis) in Methanocaldococcus jannaschii (strain ATCC 43067 / DSM 2661 / JAL-1 / JCM 10045 / NBRC 100440) (Methanococcus jannaschii).
